Relations of Homo sapiens anthranilate in Recon X, through Pathway Commons
The pairs below are inferred automatically from reactions and complexes. Any citations are for those, not for the pair itself.

anthranilate is produced from L-kynurenine [PMID 9180257]; N-formylanthranilate [PMID 4140137, 4190298].
anthranilate is used to produce N-formylanthranilate [PMID 4140137, 4190298].
anthranilate reacts with formate [PMID 4140137, 4190298].